Organism: Mus musculus
Source: miRTarBase
Content: experimentally tested microRNA to target interactions; genes are those of the organism named

Repressed targets with strong evidence (1):
- Tubb4b (tubulin, beta 4B class IVB): Luciferase reporter assay, RNA-seq, qRT-PCR; PMID 34039711

Weak evidence from HITS-CLIP, PMID 19536157 (1):
- Prex2 (phosphatidylinositol-3,4,5-trisphosphate-dependent Rac exchange factor 2)

Weak evidence from HITS-CLIP, PMID 21258322 (27):
- Ankrd28 (ankyrin repeat domain 28)
- B3glct (beta-3-glucosyltransferase)
- Bloc1s3 (biogenesis of lysosomal organelles complex-1, subunit 3)
- Cd93 (CD93 antigen)
- Cenpl (centromere protein L)
- Cercam (cerebral endothelial cell adhesion molecule)
- Cnnm3 (cyclin M3)
- Ctsa (cathepsin A)
- Dusp11 (dual specificity phosphatase 11 (RNA/RNP complex 1-interacting))
- Epb42 (erythrocyte membrane protein band 4.2)
- Mapre1 (microtubule-associated protein, RP/EB family, member 1)
- Mbd4 (methyl-CpG binding domain protein 4)
- Phc3 (polyhomeotic 3)
- Pin1 (peptidyl-prolyl cis/trans isomerase, NIMA-interacting 1)
- Rab11b (RAB11B, member RAS oncogene family)
- Rheb (Ras homolog enriched in brain)
- Sco1 (SCO1 cytochrome c oxidase assembly protein)
- Sema4b (sema domain, immunoglobulin domain (Ig), transmembrane domain (TM) and short cytoplasmic domain, (semaphorin) 4B)
- Sgk3 (serum/glucocorticoid regulated kinase 3)
- Siral2 (SIR2 antiphage like 2)
- Slc35e2 (solute carrier family 35, member E2)
- Smco1 (single-pass membrane protein with coiled-coil domains 1)
- Trim36 (tripartite motif-containing 36)
- Trmt10a (tRNA methyltransferase 10A)
- Wipf2 (WAS/WASL interacting protein family, member 2)
- Zfp317 (zinc finger protein 317)
- Zfp446 (zinc finger protein 446)

Weak evidence from HITS-CLIP, PMID 23142080 (10):
- Vps9d1 (VPS9 domain containing 1)
- Rgs17 (regulator of G-protein signaling 17)
- Med22 (mediator complex subunit 22)
- Shisa7 (shisa family member 7)
- Cemip (cell migration inducing protein, hyaluronan binding)
- Ubp1 (upstream binding protein 1)
- St6galnac3 (ST6 (alpha-N-acetyl-neuraminyl-2,3-beta-galactosyl-1,3)-N-acetylgalactosaminide alpha-2,6-sialyltransferase 3)
- Tbc1d2 (TBC1 domain family, member 2)
- Fyco1 (FYVE and coiled-coil domain containing 1)
- Ywhag (tyrosine 3-monooxygenase/tryptophan 5-monooxygenase activation protein, gamma polypeptide)

Weak evidence from HITS-CLIP, PMID 25083871 (2):
- Dnase2a (deoxyribonuclease II alpha)
- Mrm3 (mitochondrial rRNA methyltransferase 3)

microRNA: mmu-miR-449c-5p
